Ortholog: osteopetrosis-associated transmembrane protein 1 (chloride channel 7 beta subunit)
KEGG ortholog K23863
Symbol: OSTM1

[Pathways]
- Lysosome (map04142)

[Diseases]
- Osteopetrosis (H00436)

[Functional classification]
- KEGG Orthology (KO) > Brite Hierarchies > Protein families: genetic information processing > Membrane trafficking
- KEGG Orthology (KO) > Brite Hierarchies > Protein families: signaling and cellular processes > Ion channels
- Membrane trafficking > Endosome - Lysosome transport > Others > Lysosomal membrane proteins
- Ion channels > Chloride channels > Chloride channel (CLC)

[Genes in model organisms]
- Homo sapiens (human): OSTM1
- Mus musculus (house mouse): Ostm1
- Drosophila melanogaster (fruit fly): CG14969
- Caenorhabditis elegans (nematode): cup-15
- Rattus norvegicus (rat): Ostm1
- Danio rerio (zebrafish): ostm1

[Cross-references]
- TC: 2.A.49.3.3

[References]
- Chalhoub N et al. Grey-lethal mutation induces severe malignant autosomal recessive osteopetrosis in mouse and human. Nat Med 9:399-406 (2003) doi:10.1038/nm842
